Enzyme: D-malate dehydrogenase (decarboxylating)
EC 1.1.1.83
Class: Oxidoreductases > Acting on the CH-OH group of donors > With NAD+ or NADP+ as acceptor
Systematic name: (R)-malate:NAD+ oxidoreductase (decarboxylating)
Also called: D-malate dehydrogenase; D-malic enzyme; bifunctional L(+)-tartrate dehydrogenase-D(+)-malate (decarboxylating)

Reaction
* (R)-malate + NAD+ = pyruvate + CO2 + NADH

Reactions in KEGG
* (R)-Malate + NAD+ <=> Pyruvate + CO2 + NADH + H+ (R00215)

Substrates
* (R)-malate; NAD+

Products
* pyruvate; CO2; NADH

Pathways
* Butanoate metabolism (map00650)
* Metabolic pathways (map01100)

Orthologs
* tartrate dehydrogenase/decarboxylase / D-malate dehydrogenase (ttuC, dmlA, K07246): E. coli dmlA

History
* EC 1.1.1.83 created 1972

References
* Stern JR and O'Brien RW. Oxidation D-malic and beta-alkylmalic acids wild-type and mutant strains of Salmonella typhimurium and by Aerobacter aerogenes. J Bacteriol 98:147-51 (1969) PMID:4889267
